Causal activity model. Organism: Danio rerio.

1. activity of sema3fa
   occurs in: retinal inner nuclear layer; retinal pigmented epithelium
   negatively regulates (-) step 2 (angiogenesis) [mutant phenotype: PMID 33595613]

2. angiogenesis
   occurs in: eye

Gene products: sema3fa

Model: ZDB-PUB-210218-10 sema3fa, regulation of ocular vascularization